Antigen presentation to CD8 T cells in murine cutaneous leishmaniasis
Step-by-step: the CD8 T cell journey in leishmaniasis. Erin A. Fowler, et al. mBio. 2025 Oct;16(10). PMC12506010, F1

Antigen presentation to CD8 T cells in murine cutaneous leishmaniasis. Studies using ovalbumin-expressing L. major as a model for antigen presentation showed that the antigen processing of Leishmania is non-canonical compared to other intracellular pathogens, and these pathways remain unclear. (a) Typical antigen processing machinery, transporter associated with antigen processing pathway, and the immunoproteasome LMP7 are not required for dendritic cells to present antigen to OVA-specific CD8 T cells. Furthermore, Leishmania possesses various mechanisms to antagonize presentation by dendritic cells. (b) Apoptotic L. major-infected neutrophils are engulfed by dendritic cells, reducing antigen presentation by dendritic cells. (c) L. major has also been shown to inhibit SH2-containing inositol 5-phosphatase 1 (SHIP-1) in dendritic cells, which leads to reduced acidification of the Leishmania-containing endosome and subsequently less efficient antigen processing

Candidate Homo sapiens genes, from OCR of the figure and alias matching: PSMB8, FLNB, USO1, NXF1, SEC14L2, TAP1, TAP2, ABCB9, CD8A, CD8B, INPP5D
